tRNA(Trp) (cpd11923) in ModelSEED biochemistry

formula C10H12N5O3R, charge 0, mass 251.0

KEGG C01652; BiGG trnatrp

Formed in:
- 4.2 ATP + 0.05 L-Lysyl-tRNA + 0.13 L-Alanyl-tRNA + 0.07 L-Leucyl-tRNA + 0.03 L-Arginyl-tRNA + 0.04 Gln-tRNA(Gln) + 0.2 Glycyl-tRNA(Gly) + 0.02 L-Methionyl-tRNA + 0.04 L-Seryl-tRNA(Ser) + 0.08 L-Valyl-tRNA(Val) + 0.04 L-Prolyl-tRNA(Pro) + 0.02 L-Tyrosyl-tRNA(Tyr) + 0.04 L-Aspartyl-tRNA(Asp) + 0.04 L-Glutamyl-tRNA-Glu + 0.01 L-Histidyl-tRNA(His) + 0.05 L-Threonyl-tRNA(Thr) + 0.02 L-Cysteinyl-tRNA(Cys) + 0.05 L-Isoleucyl-tRNA(Ile) + 0.04 Asn-tRNA(Asn) + 0.02 L-Phenylalanyl-tRNA(Phe) + 0.01 L-Tryptophanyl-tRNA(Trp) <=> 4.2 ADP + 4.2 Phosphate + 0.0988 Protein + 0.02 tRNA(Tyr) + 0.13 tRNA(Ala) + 0.03 tRNA(Arg) + 0.04 tRNA(Asn) + 0.04 tRNA(Asp) + 0.02 tRNA(Cys) + 0.04 tRNA(Gln) + 0.04 tRNA-Glu + 0.2 tRNA(Gly) + 0.01 tRNA(His) + 0.05 tRNA(Ile) + 0.07 tRNA(Leu) + 0.05 tRNA(Lys) + 0.02 tRNA(Met) + 0.02 tRNA(Phe) + 0.04 tRNA(Pro) + 0.04 tRNA(Ser) + 0.05 tRNA(Thr) + 0.01 tRNA(Trp) + 0.08 tRNA(Val) (rxn12192)
- 19974 H2O + 19944 GTP + 1083 L-Alanyl-tRNA + 777 L-Leucyl-tRNA + 449 L-Arginyl-tRNA + 524 Gln-tRNA(Gln) + 934 Glycyl-tRNA(Gly) + 257 L-Methionyl-tRNA + 598 L-Seryl-tRNA(Ser) + 596 L-Valyl-tRNA(Val) + 436 L-Prolyl-tRNA(Pro) + 253 L-Tyrosyl-tRNA(Tyr) + 660 L-Aspartyl-tRNA(Asp) + 612 L-Glutamyl-tRNA-Glu + 177 L-Histidyl-tRNA(His) + 566 L-Threonyl-tRNA(Thr) + 107 L-Cysteinyl-tRNA(Cys) + 506 L-Isoleucyl-tRNA(Ile) + 507 Asn-tRNA(Asn) + 330 L-Phenylalanyl-tRNA(Phe) + 125 L-Tryptophanyl-tRNA(Trp) + 505 L-Lysine-tRNA (Lys) <=> 19944 Phosphate + 19944 GDP + 28346 H+ + 253 tRNA(Tyr) + 1083 tRNA(Ala) + 449 tRNA(Arg) + 507 tRNA(Asn) + 660 tRNA(Asp) + 107 tRNA(Cys) + 524 tRNA(Gln) + 612 tRNA-Glu + 934 tRNA(Gly) + 177 tRNA(His) + 506 tRNA(Ile) + 777 tRNA(Leu) + 505 tRNA(Lys) + 257 tRNA(Met) + 330 tRNA(Phe) + 436 tRNA(Pro) + 598 tRNA(Ser) + 566 tRNA(Thr) + 125 tRNA(Trp) + 596 tRNA(Val) + protein for shewanella MR-1 (aerobic growth) (rxn13742)
- L-Tryptophanyl-tRNA(Trp) <=> tRNA(Trp) + L-Tryptophan_biomass (rxn31131)
- L-Tryptophanyl-tRNA(Trp) <=> tRNA(Trp) + C00078_biomass (rxn31624)
- H2O + D-Tryptophanyl-tRNA-Trp <=> D-Tryptophan + tRNA(Trp) (rxn56787)
Consumed in:
- ATP + L-Tryptophan + tRNA(Trp) <=> PPi + AMP + H+ + L-Tryptophanyl-tRNA(Trp) (rxn06448, EC 6.1.1.2)
- ATP [inside] + L-Tryptophan [outside] + tRNA(Trp) [inside] <=> PPi [inside] + AMP [inside] + H+ [inside] + L-Tryptophanyl-tRNA(Trp) [inside] (rxn13170)